One subsystem of OptFlux repository model AraGEM, a genome-scale metabolic model of Arabidopsis thaliana: 3 reactions and 1 gene.

- Citrate_c [cytosol] <-> Citrate_m [mitochondrion]. TCM4, encoded by AT1G02260.
- Citrate_c [cytosol] <-> Citrate_v [vacuole]. TCV5, no gene assigned.
- Citrate_c [cytosol] <-> Citrate_x [peroxisome]. TCX14, encoded by AT1G02260.

Subsystem: Citrate transporter